Organism: Escherichia coli K-12 MG1655
General function: transmembrane transporter activity

Gene Ontology
Function: integral component of plasma membrane; transmembrane transporter activity

Protein: Inner membrane metabolite transport protein YhjE (yhjE, b3523, UniProt P37643)